# The Gas-transporting Heparin-modified Polyether Ketone Hollow Fiber Membrane (PEEK-HFM) Family (TC 1.D.262)

Transporter Classification Database family. Class 1: Channels/Pores; subclass 1.D: Non-Ribosomally Synthesized Channels.

The Gas-transporting Heparin-modified Polyether ether Ketone-Hollow Fiber Membrane (PEEK-HFM) Family Heparin-modified polyether ether ketone hollow fiber membranes exhibit improved hemocompatibility and air permeability used for extracorporeal membrane oxygenation (Li et al. 2024). To expand the selection of raw materials for fabricating extracorporeal membrane oxygenation (ECMO) and promoting its application in lung disease therapy, polyether ether ketone hollow fiber membrane (PEEK-HFM) with designable pore characteristics, desired mechanical performances, and excellent biocompatibility was selected as the potential substitute for existing poly (4-methyl-1-pentene) hollow fiber membrane (PMP-HFM). To address the platelet adhesion and plasma leakage issues with PEEK-HFM, a natural anticoagulant heparin was grafted onto the surface using ultraviolet irradiation. Additionally, to explore the substitutability of the heparin layer while considering cost and scalability, a heparin-like layer composed of copolymers of acrylic acid and sodium p-styrenesulfonate was also constructed on the surface of PEEK-HFM Even though the successful grafting of heparin and heparin-like layers on the PEEK-HFM surface reduced the pore parameters, improvements in surface hydrophilicity also prevented the platelet-adhesion phenomenon and improved the anticoagulant behaviour, making it a viable alternative for commercial PMP-HFMs in ECMO production. Furthermore heparin-modified and heparin-like modified PEEK-HFMs demonstrated similar performance, indicating that synthetic layers can effectively replace natural heparin. This study holds practical and instructive significance for future research and the application of membranes in the development of oxygenators (Li et al. 2024).